Candidate Homo sapiens genes, from OCR of the figure and alias matching: VCAM1, BCL2L12, MMP13, MMP3, ADAMTS5, HBEGF, SP1, SIRT1

Caption: Principal microRNAs and targets involved in inflammation and cartilage destruction in OA. Abbreviations: NF-κB, nuclear factor kappa B; PI3K/Akt, phosphatidylinositol-3-kinase/protein kinase B; P2X7R, purinergic P2X7 receptor; VCAM-1, vascular cell adhesion molecule-1; IkBα, inhibitor kappa B-alpha; BCL2L12, B cell leukemia 2-like 12; MAPKs, mitogen-activated protein kinases; ECM, extracellular matrix; MMP, metalloproteinase; ADAMTS5, disintegrin and metalloproteinase with thrombospondin motifs 5; SP1, specificity protein 1; WISP1, Wnt-1 inducible signaling pathway protein 1; PTHrP, parathyroid hormone-related protein; MKK4, mitogen-activated protein kinase kinase 4; HBEGF, heparin-binding EGF-like growth factor; Sirt1, sirtuin-1. (−) Downregulated. (+) Upregulated. Image created by BioRender (https://app.biorender.com, accessed on 30 June 2025)
Paper: Oxidative Stress, MicroRNAs, and Long Non-Coding RNAs in Osteoarthritis Pathogenesis: Cross-Talk and Molecular Mechanisms Involved. Teresa Iantomasi, et al. Int J Mol Sci. 2025 Jul;26(13). PMC12250001, F3
Pathway figure: Principal microRNAs and targets involved in inflammation and cartilage destruction in OA
